# DNA-directed RNA polymerase II subunit RPB2 (gene POLR2B, UniProt P30876, HMDBP00737, locus 4q12); also called DNA-directed RNA polymerase II 140 kDa polypeptide, DNA-directed RNA polymerase II subunit B, RNA polymerase II subunit 2, RNA polymerase II subunit B2

Organism: Homo sapiens
EC: 2.7.7.6, 3.1.13.-, 2.7.7.48
Location: Nucleus
General function: Involved in DNA-directed RNA polymerase activity
Specific function: DNA-dependent RNA polymerase catalyzes the transcription of DNA into RNA using the four ribonucleoside triphosphates as substrates. Second largest component of RNA polymerase II which synthesizes mRNA precursors and many functional non-coding RNAs. Proposed to contribute to the polymerase catalytic activity and forms the polymerase active center together with the largest subunit. Pol II is the central component of the basal RNA polymerase II transcription machinery. It is composed of mobile elements that move relative to each other. RPB2 is part of the core element with the central large cleft, the clamp element that moves to open and close the cleft and the jaws that are thought to grab the incoming DNA template (By similarity).
Domains: RNA_pol_Rpb2_1 (PF04563), RNA_pol_Rpb2_2 (PF04561), RNA_pol_Rpb2_3 (PF04565), RNA_pol_Rpb2_4 (PF04566), RNA_pol_Rpb2_5 (PF04567), RNA_pol_Rpb2_6 (PF00562), RNA_pol_Rpb2_7 (PF04560)

## Reactions
Nucleoside triphosphate + RNA(n) = Pyrophosphate + RNA(n + 1) (experimental data)
reaction R00435 (experimental data)
reaction R00441 (experimental data)
reaction R00442 (experimental data)
reaction R00443 (experimental data)

## Pathways
Epstein-Barr virus infection (map05169); Huntington disease (map05016); Purine metabolism (map00230); Pyrimidine metabolism (map00240); RNA polymerase (map03020)

## Associated metabolites
Magnesium; Adenosine triphosphate; Guanosine triphosphate; Thymidine 5'-triphosphate; Cytidine triphosphate; Pyrophosphate; Uridine triphosphate

## Gene Ontology
Biological process: viral reproduction; transcription initiation from RNA polymerase II promoter; positive regulation of viral transcription; transcription elongation from RNA polymerase II promoter; mRNA splicing, via spliceosome; protein phosphorylation; transcription-coupled nucleotide-excision repair; 7-methylguanosine mRNA capping
Cellular component: DNA-directed RNA polymerase II, core complex
Function: catalytic activity; dna binding; binding; transferase activity; transferase activity, transferring phosphorus-containing groups; nucleoside binding; nucleic acid binding; nucleotidyltransferase activity; rna polymerase activity; dna-directed rna polymerase activity; ribonucleoside binding
Molecular function: DNA binding; DNA-directed RNA polymerase activity; ribonucleoside binding; metal ion binding
Process: transcription; cellular macromolecule biosynthetic process; macromolecule biosynthetic process; biosynthetic process; metabolic process

## References
PMID 14702039, PMID 15489334, PMID 9110174, PMID 9852112, PMID 1518060